Nitrogen Metabolism

ModelSEED model template for archaea, version 6. Each reaction is followed by the functional roles that bring it into a model.

H2O + Acetamide => NH3 + Acetate (rxn00231; conditional)
  requires: Aliphatic amidase amiE (EC 3.5.1.4)
ATP + NH3 + Undecaprenyl-diphospho-N-acetylmuramoyl-(N-acetylglucosamine)-L-alanyl-D-glutamyl-L-lysyl-D-alanyl-D-alanine => ADP + Phosphate + H+ + Undecaprenyl-diphospho-N-acetylmuramoyl-(N-acetylglucosamine)-L-alanyl-D-glutaminyl-L-lysyl-D-alanyl-D-alanine (rxn03406; conditional)
  requires: Glutamine synthetase type I (EC 6.3.1.2)
ATP + NH3 + Undecaprenyl-diphospho-N-acetylmuramoyl--N-acetylglucosamine-L-ala-D-glu-meso-2-6-diaminopimeloyl-D-ala-D-ala => ADP + Phosphate + H+ + Undecaprenyl-diphospho-N-acetylmuramoyl-(N-acetylglucosamine)-L-alanyl-D-glutaminyl-meso-2,6-diaminopimeloyl-D-alanyl-D-alanine (rxn03409; conditional)
  requires: Glutamine synthetase type I (EC 6.3.1.2)
H2O + Cyanate => Carbamate (rxn05063; conditional)
NH3 [extracellular] <=> NH3 [cytosol] (rxn05466; universal)
  requires: Ammonium transporter OR (Ammonium transporter family AND cation transporters (Na(+), K(+), Ca(2+), NH4(+), etc.) AND Putative ammonium transporter MJ1343 AND Ammonia permease AND Ammonia transporter AND ammonium transporter family protein)
NADH [cytosol] + H+ [cytosol] + Nitrous oxide [extracellular] => H2O [cytosol] + NAD [cytosol] + N2 [extracellular] (rxn11937; conditional)
  requires: Nitrous-oxide reductase (EC 1.7.99.6)
H2O + Allantoin <=> Allantoate (rxn01748; conditional)
  requires: Allantoinase (EC 3.5.2.5)
H+ [extracellular] + Nitrite [extracellular] <=> H+ [cytosol] + Nitrite [cytosol] (rxn05625; conditional)
  requires: formate/nitrite transporter family protein OR Nitrate/nitrite transporter OR Formate/nitrite family of transporters OR Nitrate/nitrite transporter NarK OR Nitrate/nitrite transporter NarK/U OR Nitrate/nitrite transporter NarT OR Nitrate/nitrite transporter NarU OR Nitrate/nitrite transporter NarK/U 1 OR Nitrate transporter NasA OR Nitrite transporter NirC OR Nitrate/nitrite transporter CHU_1319, NarK/U family
H+ [extracellular] + Nitrate [extracellular] => H+ [cytosol] + Nitrate [cytosol] (rxn05627; conditional)
  requires: Nitrate/nitrite transporter OR Nitrate/nitrite transporter NarK OR Nitrate/nitrite transporter NarK/U OR Nitrate/nitrite transporter NarT OR Nitrate/nitrite transporter NarU OR Nitrate/nitrite transporter NarK/U 1 OR Nitrate transporter NasA OR Nitrate/nitrite transporter CHU_1319, NarK/U family OR Uncharacterized MFS-type transporter MSMEG_0433, NarK/U family
Urea [extracellular] <=> Urea [cytosol] (rxn05667; conditional)
  requires: Eukaryotic-type low-affinity urea transporter OR Urea channel UreI
H+ [extracellular] + Allantoin [extracellular] <=> H+ [cytosol] + Allantoin [cytosol] (rxn05682; conditional)
  requires: Cytosine/purine/uracil/thiamine/allantoin permease family protein OR Allantoin permease